Dimetindene H1-Antihistamine Action (SMP0057582, PW058507)

Organism: Homo sapiens
Category: Metabolite Pathway / Drug Action

Summary
Dimetindene is a first-generation alkylamine H1-antihistamine. H1-antihistamines interfere with the agonist action of histamine at the H1 receptor and are administered to attenuate inflammatory process in order to treat conditions such as allergic rhinitis, allergic conjunctivitis, and urticaria. Reducing the activity of the NF-κB immune response transcription factor through the phospholipase C and the phosphatidylinositol (PIP2) signalling pathways also decreases antigen presentation and the expression of pro-inflammatory cytokines, cell adhesion molecules, and chemotactic factors. Furthermore, lowering calcium ion concentration leads to increased mast cell stability which reduces further histamine release. First-generation antihistamines readily cross the blood-brain barrier and cause sedation and other adverse central nervous system (CNS) effects (e.g. nervousness and insomnia). Second-generation antihistamines are more selective for H1-receptors of the peripheral nervous system (PNS) and do not cross the blood-brain barrier. Consequently, these newer drugs elicit fewer adverse drug reactions.

Steps
1. Transport: Calcium [Endoplasmic Reticulum] => Calcium [Cytoplasm]; transporter: Inositol 1,4,5-trisphosphate receptor type 1 (ITPR1)
2. Histamine H1 receptor (Homo sapiens)_Gαq (Homo sapiens)_Guanosine diphosphate_Gβγ (Homo sapiens) (HRH1, GNAQ, GNB1, GNG2) => Histamine_Histamine H1 receptor (Homo sapiens) (HRH1) + Guanosine triphosphate_Gαq (Homo sapiens) (GNAQ) + Gβγ (GNB1, GNG2); in Cell Membrane
3. Water + phosphatidylinositol 4,5-bisphosphate => 1,2-diacyl-sn-glycerol + Inositol 1,4,5-trisphosphate; catalysed by 1-phosphatidylinositol 4,5-bisphosphate phosphodiesterase beta-1 (PLCB1); in Cell Membrane

Regulation
[Guanosine triphosphate:Gαq] activates (+) Phospholipase C, beta 1
Histamine activates (+) [Histamine H1 receptor:Gαq:Guanosine diphosphate:Gβγ]
1,2-Diacyl-sn-glycerol activates (+) protein kinase C beta
Inositol 1,4,5-trisphosphate activates (+) Inositol 1,4,5-trisphosphate receptor type 1 (ITPR1)
protein kinase C beta activates (+) Nuclear factor NF-kappa-B p105 subunit (NFKB1)
Calcium activates (+) protein kinase C beta
Dimethindene inhibits (-) [Histamine:Histamine H1 receptor]

Linked pathways
Mast Cells Release Histamine via Histamine

Proteins
Gβ (GNB1, P62873); Protein kinase C beta type (PRKCB, P05771); Inositol 1,4,5-trisphosphate receptor type 1 (ITPR1, Q14643); Guanine nucleotide-binding protein G(q) subunit alpha (GNAQ, P50148); 1-phosphatidylinositol 4,5-bisphosphate phosphodiesterase beta-1 (PLCB1, Q9NQ66); Gγ (GNG2, P59768); Nuclear factor NF-kappa-B p105 subunit (NFKB1, P19838); Histamine H1 receptor (HRH1, P35367)

Metabolites
1,2-diacyl-sn-glycerol; Calcium; Dimethindene; Guanosine diphosphate; Guanosine triphosphate; Histamine; Inositol 1,4,5-trisphosphate; Water; phosphatidylinositol 4,5-bisphosphate

References
PMID 22035879, PMID 7913608, PMID 2174351, PMID 11118617, PMID 10760467, PMID 9628581, PMID 27108799, PMID 3095147, PMID 16710414, PMID 10833460, PMID 17974005